Organism: Homo sapiens

Regulation collected from pathway and interaction resources:
BUB1 (Mitotic checkpoint serine/threonine-protein kinase BUB1) acts on [this gene product] [BioGRID, HPRD, PhosphoPoint; PMID 11352911]
Signalling regulators without a cited paper, each activates [this gene product]: RCC1 [Wang]
Binding partners, no direction known: DDX24 [HPRD, SPIKE; PMID 16169070]; NUMA1 [HINT, IntAct; PMID 17172455, 35271311]

Intercellular roles and location: intracellular

Target: RAE1
Identifier: P78406
Protein name: mRNA export factor RAE1